Mycolic acid biosynthesis in Mycobacterium avium

Class: Lipid metabolism

Member: Enoyl-[acyl-carrier-protein] reductase [NADH], gene inhA, UniProt O07400, EC 1.3.1.9
  a (2E)-enoyl-[ACP] + NADH + H(+) => a 2,3-saturated acyl-[ACP] + NAD(+) [RHEA:10240]
  a (2E)-enoyl-CoA + NADH + H(+) => a 2,3-saturated acyl-CoA + NAD(+) [RHEA:18177]
  Evidence for the pathway: by similarity
Member: 3-oxoacyl-[acyl-carrier-protein] reductase MabA, gene mabA, UniProt O07399, EC 1.1.1.100
  a 3-oxoacyl-[ACP] + NADPH + H(+) => a (3R)-hydroxyacyl-[ACP] + NADP(+) [RHEA:17397]
  Location: Secreted, cell wall
  Function: Part of the mycobacterial fatty acid elongation system FAS-II, which is involved in mycolic acid biosynthesis. Catalyzes the NADPH-dependent reduction of beta-ketoacyl derivatives, the second step of the FAS-II elongation cycle.
  Evidence for the pathway: by similarity
